Pathway: N-glycan degradation
Organism: Aspergillus fumigatus (strain CBS 144.89 / FGSC A1163 / CEA10) (Neosartorya fumigata)

Class: Glycan metabolism

Member: Beta-mannosidase A, gene mndA, UniProt B0Y7S2, EC 3.2.1.25
  Hydrolysis of terminal, non-reducing beta-D-mannose residues in beta-D-mannosides.
  Location: Secreted
  Function: Exoglycosidase that cleaves the single beta-linked mannose residue from the non-reducing end of beta-mannosidic oligosaccharides of various complexity and length. Involved in the degradation of polymeric mannan and galactomannan (By similarity).
Member: Beta-mannosidase B, gene mndB, UniProt B0YBU9, EC 3.2.1.25
  Hydrolysis of terminal, non-reducing beta-D-mannose residues in beta-D-mannosides.
  Function: Exoglycosidase that cleaves the single beta-linked mannose residue from the non-reducing end of beta-mannosidic oligosaccharides of various complexity and length. Prefers mannobiose over mannotriose and has no activity against polymeric mannan. Is also severely restricted by galactosyl substitutions at the +1 subsite (By similarity).
